Organism: Saccharophagus degradans (strain 2-40 / ATCC 43961 / DSM 17024)

Member: Phosphomethylpyrimidine synthase, gene thiC (Sde_0369), UniProt Q21NU6, EC 4.1.99.17
  5-amino-1-(5-phospho-beta-D-ribosyl)imidazole + S-adenosyl-L-methionine = 4-amino-2-methyl-5-(phosphooxymethyl)pyrimidine + CO + 5'-deoxyadenosine + formate + L-methionine + 3 H(+) [RHEA:24840]
  Cofactors: [4Fe-4S] cluster
  Evidence for the pathway: by sequence model
Member: tRNA sulfurtransferase, gene thiI (Sde_0503), UniProt Q21NG2, EC 2.8.1.4
  [ThiI sulfur-carrier protein]-S-sulfanyl-L-cysteine + a uridine in tRNA + 2 reduced [2Fe-2S]-[ferredoxin] + ATP + H(+) = [ThiI sulfur-carrier protein]-L-cysteine + a 4-thiouridine in tRNA + 2 oxidized [2Fe-2S]-[ferredoxin] + AMP + diphosphate [RHEA:24176]
  [ThiS sulfur-carrier protein]-C-terminal Gly-Gly-AMP + S-sulfanyl-L-cysteinyl-[cysteine desulfurase] + AH2 = [ThiS sulfur-carrier protein]-C-terminal-Gly-aminoethanethioate + L-cysteinyl-[cysteine desulfurase] + A + AMP + 2 H(+) [RHEA:43340]
  Location: Cytoplasm
  Function: Catalyzes the ATP-dependent transfer of a sulfur to tRNA to produce 4-thiouridine in position 8 of tRNAs, which functions as a near-UV photosensor. Also catalyzes the transfer of sulfur to the sulfur carrier protein ThiS, forming ThiS-thiocarboxylate. This is a step in the synthesis of thiazole, in the thiamine biosynthesis pathway. The sulfur is donated as persulfide by IscS.
  Evidence for the pathway: by sequence model

Sub-pathway: thiamine phosphate from 4-amino-2-methyl-5-diphosphomethylpyrimidine and 4-methyl-5-(2-phosphoethyl)-thiazole
Step 1 of 1: Thiamine-phosphate synthase, gene thiE (Sde_0828), UniProt Q21MI9, EC 2.5.1.3
  2-[(2R,5Z)-2-carboxy-4-methylthiazol-5(2H)-ylidene]ethyl phosphate + 4-amino-2-methyl-5-(diphosphooxymethyl)pyrimidine + 2 H(+) = thiamine phosphate + CO2 + diphosphate [RHEA:47844]
  2-(2-carboxy-4-methylthiazol-5-yl)ethyl phosphate + 4-amino-2-methyl-5-(diphosphooxymethyl)pyrimidine + 2 H(+) = thiamine phosphate + CO2 + diphosphate [RHEA:47848]
  4-methyl-5-(2-phosphooxyethyl)-thiazole + 4-amino-2-methyl-5-(diphosphooxymethyl)pyrimidine + H(+) = thiamine phosphate + diphosphate [RHEA:22328]
  Cofactors: Mg(2+)
  Function: Condenses 4-methyl-5-(beta-hydroxyethyl)thiazole monophosphate (THZ-P) and 2-methyl-4-amino-5-hydroxymethyl pyrimidine pyrophosphate (HMP-PP) to form thiamine monophosphate (TMP).
  Evidence for the pathway: by sequence model

Pathway: thiamine diphosphate biosynthesis (cofactor biosynthesis) in Saccharophagus degradans (strain 2-40 / ATCC 43961 / DSM 17024).
